# LEIVAR_SSTF-C3_WT-R1-WT-RC-PIFQ-D/WT-D_DN

Organism: Arabidopsis thaliana
Source: PlantGSEA

Repressed SSTF Class 3 genes that are Repressed in WT-R1, WT-Rc and/or pifq-D relative to WT-D. (Dataset4 PubmedID:19920208)

Genes (44):
GATL3, AT5G23350, STP14, BRG3, CBL1, AT3G15630, BBX21, EBF2, LYK3, AT5G22920, J20, CYP79B3, AT5G50335, RTFL8, ACHT5, PAP1, AT5G08350, ATCTH, GATA2, GAI, ESE3, AT4G28240, AT1G67910, Fes1B, PRE1,
ST2B, HBI1, IQD26, AT5G53420, ACS8, WRKY22, AT5G19120, IQD3, AT5G28300, GATA4, RMA1, AT5G61590, SAG20, BEE3, TEM1, MUB5, HAT3, BAS1, ACR4

Collection: Literature
